Candidate Homo sapiens genes, from OCR of the figure and alias matching: TUBB4A, HSD17B6, AKR1C4, AKR1C2, CYP17A1, CYP11A1, STAR

Caption: Steroids in the left-hand column (the Δ5 pathway) may be acted on by either 3βHSD1 or 3βHSD2 to yield the corresponding Δ4 steroids. Following the production of Preg, the backdoor pathway typically features its conversion to 17OH-Preg, which is then converted to the key intermediary, 17OHP. In the brain (and elsewhere), progesterone may be converted to the neuroactive steroid, allopregnanolone. 17OHP is 5α-reduced by 5αRed1 (SRD5A1) to 5α-pregnan-17α-ol-3,20-dione, which is then 3α-reduced by AKR1C2 or AKR1C4 to yield 17OH-allopregnanolone. P450c17 catalyzes its 17,20 lyase activity very efficiently when 17OH-allopregnanolone is the substrate, yielding androsterone, which O’Shaughnessy and colleageus show is the principal androgen in human male fetal circulation. Androsterone may then acted on by testicular 17βHSD3 (or, to a minor degree, by adrenal 17βHSD5 [AKR1C3]) to yield androstanediol, which may be 3α-oxidized, probably by 17βHSD6 (HSD17B6; also known as RoDH, to yield the most potent androgen, DHT. The work of O’Shaughnessy and colleagues shows that the human fetal testis instead uses progesterone produced by the placenta to generate the 17OHP that initiates the backdoor pathway. The identities of all of the enzymes catalyzing the reductive and oxidative 3αHSD reactions have not been determined unambiguously. 17OHP, 17OH-progesterone; DHT, dihydrotestosterone; Preg, pregnenolone; RoDH, retinol dehydrogenase.
Paper: The “backdoor pathway” of androgen synthesis in human male sexual development. Walter L. Miller, et al. PLoS Biol. 2019 Apr;17(4):e3000198. PMC6464227, F2
Pathway figure: The “backdoor pathway” of androgen synthesis in human male sexual development
